Automatic matches of the figure's words to Homo sapiens gene names (unchecked): MAML2, WNT4, WNT6, WNT16, PRKCA, PRKCB, PITX2, KRAS, AKT1, AKT3, PLCG2, PTCH1, PTCHD1, MTOR, RPS6KA2

Caption: Genome-wide DNA methylation profiling identifies hypermethylated genes that are linked to regulation of multiple oncogenic signaling pathways in response to resveratrol (RSV) in breast cancer cells. (A) A scheme depicting oncogenic signaling pathways with their upstream regulators that are hypermethylated upon RSV exposure. (B) Differences in DNA methylation between 15 µM RSV-treated and vehicle-treated MCF10CA1a breast cancer cells, as determined by Infinium HumanMethylation 450 K BeadChIP microarray. The difference is expressed as delta beta, which corresponds to the difference in bead intensities (beta values). The data were extracted from GSE80794 from our previous work [16]
Paper: Epigenetic Effects of Resveratrol on Oncogenic Signaling in Breast Cancer. Lucinda Kurzava Kendall, et al. Nutrients. 2024 Mar;16(5). PMC10934115, F1
Pathway figure: Genome-wide DNA methylation profiling identifies hypermethylated genes that are linked to regulation of multiple oncogenic signaling pathways in response to resveratrol (RSV) in breast cancer cells
